mouth and palatemorphogenesis enabled by nectin1a (D.rerio)
Organism: Danio rerio
Type: Gene Ontology causal activity model
Gene products: nectin1a

Activities:
1. activity of nectin1a [mutant phenotype: PMID 33436952]
   is causally upstream of or within primary palate development [mutant phenotype: PMID 33436952]